# The Stress-inducible Transmembrane Protein (TMPIT) Family (TC 1.A.119)

Transporter Classification Database family. Class 1: Channels/Pores; subclass 1.A: α-Type Channels. 11 transport systems.

1.A.119.1.1  The drought stress-inducible putative membrane protein, TMPIT1
  Example: TMPIT1 of Triticum dicoccoides (G0ZL54) [Plants]
  Substrates: ion
  Protein: G0ZL54 - TMPIT1 - Triticum dicoccoides - 4 TMS
  PMIDs: 21635942
  Pfam: PF07851

1.A.119.1.2  The TMEM120A or TACAN protein of 343 aas and 7 TMSs. It may function in adipogenesis (Batrakou et al. 2015). TACAN is reported to be a Ca2+-transporting ion channel involved in sensing mechanical pain. It is expressed in a subset of nociceptors in humans, and its heterologous expression increases mechanically evoked currents in cell lines. Purification and reconstitution of TACAN in synthetic lipids generates a functional ion channel that transports Ca2+ (Beaulieu-Laroche et al. 2020). However, Niu et al. 2021 failed to detect the proposed mechanosensitive ion channel activity of TACAN. Using membrane reconstitution methods, they found that TACAN, at high protein concentrations, produces heterogeneous conduction levels that are not mechanosensitive and are most consistent with disruptions of the lipid bilayer. They determined the structure of TACAN using single-particle cryo-EM and observed that it is a symmetrical dimeric transmembrane protein. Each protomer contains an intracellular-facing cleft with a coenzyme A cofactor, confirmed by mass spectrometry. The TACAN protomer is related in three-dimensional structure to a fatty acid elongase, ELOVL7. Thus, TACAN may not be a mechanosensitive ion channel. It may not mediate poking- or stretch-induced channel activities (Rong et al. 2021; Xue et al. 2021). TMEM120A genome organisation functions affect many adipose functions, and its loss may yield adiposity spectrum disorders, including an miRNA-based mechanism that could explain muscle hypertrophy in human lipodystrophy (Czapiewski et al. 2022). TACAN is an ion channel-like protein that may be involved in sensing mechanical pain. Chen et al. 2022 presented the cryo-EM structure of human TACAN (hTACAN). It forms a dimer in which each protomer consists of a transmembrane globular domain (TMD) containing six helices and an intracellular domain (ICD) containing two helices. Molecular dynamic simulations suggest that each protomer contains a putative ion conduction pore. A single-point mutation of the key residue Met207 greatly increases membrane pressure-activated currents, and each hTACAN subunit binds one cholesterol molecule. The wild-type hTACAN may be in a closed state (Chen et al. 2022). TMEM120A can detect mechanical pain stimuli as a mechanosensitive channel, contributes to adipocyte differentiation/functions by regulating genome organization and promotes STING trafficking to active cellular innate immune responses (Qian et al. 2022). These multiple proposed functions of TMEM120A have been reviewed and a molecular mechanism underlying TMEM120A's role in fatty acid metabolism and STING signaling has been proposed (Qian et al. 2022). See also TC# 1.A.5.2.1. TMEM120A/TACAN has been reported to be a regulator of ion channels, mechanosensation, and lipid metabolism (Gabrielle and Rohacs 2023). Its ion transport activity and structure have been examined (Kang and Lee 2024).
  Example: TACAN of Homo sapiens
  Protein: TMEM120A (Q9BXJ8) - Transmembrane protein 120A - Homo sapiens (Human) - 7 TMS - Nucleus inner membrane / Multi-pass membrane protein

1.A.119.1.3  TACAN-like protein (homologue) of 199 aas and 7 TMSs
  Example: TACAN of Arabidopsis thaliana (thale cress)
  Substrates: inorganic ion
  Protein: tmem-120 (O76687) - Uncharacterized protein - Caenorhabditis elegans - 7 TMS - Membrane / Multi-pass membrane protein

1.A.119.1.4  Uncharacterized protein of 113 aas and 2 TMSs. This protein corresponds to the last two TMSs in 1.A.119.1.2. It could be a short version of the latter protein, or it could be an incomplete sequence.
  Example: UP of Schistosoma curassoni
  Protein: VDO82503.1 - unnamed protein product - Schistosoma curassoni - 2 TMS

1.A.119.1.5  Uncharacterized protein of 105 aas and 2 TMSs. This protein corresponds to the last two TMSs of the protein listed under TC# 1.A.119.1.2. It could be a short version of the latter protein, or it could be an incomplete sequence.
  Example: UP of Dibothriocephalus latus
  Protein: VDN13025.1 - unnamed protein product - Dibothriocephalus latus - 2 TMS

1.A.119.1.6  Uncharacterized protein of 131 aas and 2 TMSs. This protein corresponds to the last two TMSs of the protein with TC# 1.A.119.1.2. It could be a short version of the latter protein, or it could be an incomplete sequence. However, there seem to be multiple versions of this short protein (see TC#s 1.A.119.1.4, 1.5, and 1.6) suggesting that it may be a full-length protein. Also, the two N-terminal TMSs are followed in this protein by a hydrophilic region not present in the other homologues.
  Example: UP of Nippostrongylus brasiliensis
  Protein: VDL87707.1 - unnamed protein product - Nippostrongylus brasiliensis - 1 TMS

1.A.119.1.7  Uncharacterized protein of 268 aas with two C-terminal TMSs and a long hydrophilic N-terminal domain. The C-terminus is very similar to that of TC# 1.A.119 .1.5.
  Example: UP of Schistocephalus solidus
  Protein: VDL90262 - VDL90262.1 unnamed protein product - Schistocephalus solidus - 1 TMS

1.A.119.1.8  TMPIT-like protein of 355 aas and 7 TMSs
  Example: TMPIT protein of Dunaliella salina
  Protein: KAF5842206.1 - TMPIT-like protein - Dunaliella salina - 4 TMS

1.A.119.1.9  Transmembrane 120-like protein of 747 aas and 8 probable TMSs in the central part of the protein.
  Example: TMEM120 of Chlorella sorokiniana
  Protein: PRW60447.1 - transmembrane 120-like protein - Chlorella sorokiniana - 6 TMS

1.A.119.1.10  Uncharacterized protein of 124 aas and 2, 3, or 4 minimally hydrophobic TMSs. This could be a fragment.
  Example: UP of an archaeon (phyllosphere metagenome)
  Protein: RYG54403.1 - hypothetical protein EON66_07185 - archaeon - 1 TMS

1.A.119.1.11  Uncharacterized protein of 409 aas and 7 TMSs.
  Example: UP of Chlorella variabilis
  Protein: XP_005851849.1 - hypothetical protein CHLNCDRAFT_59538 - Chlorella variabilis - 6 TMS